NLRP3 'Lys-27'-linked ubiquitination by MARCHF5 leading to activation of inflammasome formation (Human)
GO-CAM causal activity model. Organism: Homo sapiens.
Gene products: MARCHF5, NEK7, NLRP3

Steps, upstream to downstream:
1. ubiquitin protein ligase activity, enabled by MARCHF5 [PMID 37916870]
   input: NLRP3 [PMID 37575012]
   occurs in: mitochondrial outer membrane [PMID 16874301]
   part of: protein K27-linked ubiquitination (part of positive regulation of NLRP3 inflammasome complex assembly) [PMID 37575012]
   directly positively regulates (+) step 2 (NLRP3 molecular sensor activity) [PMID 37916870]

2. molecular sensor activity, enabled by NLRP3 [PMID 16407889]
   input: NEK7 [PMID 1189953]
   occurs in: cytoplasm [PMID 34512673]
   part of: NLRP3 inflammasome complex assembly [PMID 17483456]
   directly positively regulates (+) step 3 (NEK7 molecular function activator activity) [PMID 1189953]

3. molecular function activator activity, enabled by NEK7 [PMID 19941817]
   input: NLRP3 [PMID 31189953]
   occurs in: cytoplasm [GO_REF:0000024]
   part of: positive regulation of NLRP3 inflammasome complex assembly [PMID 31189953]